Organisms with evidence: Sulfurisphaera tokodaii, Escherichia coli str. K-12 substr. MG1655, Chloroflexus aurantiacus, Candida albicans SC5314, Metallosphaera sedula
Source: MetaCyc

Reaction steps:
1. coenzyme A + acrylate + ATP => acryloyl-CoA + diphosphate + AMP (EC 6.2.1.17)
   enzyme: acrylate--CoA ligase, gene not recorded
2. acryloyl-CoA + NADPH + H+ => propanoyl-CoA + NADP+ (EC 1.3.1.84)
   enzyme: acrylyl-CoA reductase, gene not recorded (protein propionyl-CoA synthase subunit)
   enzyme: acrylyl-CoA reductase [Sulfolobus tokodaii], encoded by acr (STK_04800); cofactors: Zn2+
   enzyme: acrylyl-CoA reductase [Escherichia coli], encoded by yhdH (b3253); located in cytosol
   enzyme: acrylyl-CoA reductase [Chloroflexus aurantiacus], encoded by pcs (Q8VRG6)
3. acryloyl-CoA + H2O <=> 3-hydroxypropanoyl-CoA (EC 4.2.1.116)
   enzyme: 3-hydroxypropionyl-CoA dehydratase, gene not recorded (protein propionyl-CoA synthase subunit)
   enzyme: D-specific acryloyl-CoA hydratase [Candida albicans SC5314], encoded by FOX2 (A0A1D8PJ13); located in peroxisome
   enzyme: 3-hydroxypropionyl-CoA dehydratase [Metallosphaera sedula], encoded by Msed_2001
   enzyme: 3-hydroxypropionyl-CoA dehydratase [Chloroflexus aurantiacus], encoded by pcs (Q8VRG6)
   follows step 1

Genes (5): acr, yhdH, pcs, FOX2, Msed_2001

This is the pathway acrylate degradation II

Identifier: PWY-8180
Pathway class: Acrylate Degradation
Expected taxonomic range: Bacteria
